Pathway figure: Recent mechanistic insights into gut microbiota metabolites modulating PXR transcriptional activity and functions
Paper: Recent advances in gut microbiota metabolite regulation of hepatic pregnane X receptor. Tong Lin, et al. Front Immunol. 2025 Nov 24;16(NA). PMC12682789, F2

Caption: Recent mechanistic insights into gut microbiota metabolites modulating PXR transcriptional activity and functions. (A) Mechanism of activation of PXR by intestinally derived metabolites and its effects. In the direct activation pathway, microbial metabolites (e.g., 3-keto LCA, DCA, IPA) act as natural PXR ligands, binding via hydrogen bonds to conserved residues in the LBD. Activated PXR regulates target gene transcription, including upregulating CYP3A4, ABCB1, ABCC2, et al. expression and downregulating CYP7A1 expression. (B) Typical intestinally derived metabolites regulate the pathway of PXR in the liver. Microbial conversion of primary bile acids to secondary ones (e.g., DCA, 3-keto LCA) activates intestinal FXR, triggering FGF release. FGF modulating PXR through direct phosphorylation and indirect ligand regulation
